Relations of Homo sapiens ATP5PF in Comparative Toxicogenomics Database, through Pathway Commons
This database curates links between chemicals and genes. Its gene-to-gene pairs are inferred by rule, often only because both genes are linked to the same chemical, so the cited papers may not show a direct effect.

ATP5PF has its expression controlled by TNF.
ATP5PF has its state changed by ABCB6 [PMID 15949477, 21266531]; ABCC4 [PMID 15949477, 28885828]; ACO2 [PMID 15949477]; ADIPOQ [PMID 15949477, 18931039]; AGT [PMID 15123525, 15949477, 16531806, 16940222, 17709902, 18550065 and 11 more]; AHR [PMID 15949477, 17669606, 21753779]; AKR1B1 [PMID 15949477]; AKR7A2 [PMID 15949477, 22001351]; APEX1 [PMID 15949477, 23370007]; APP [PMID 15949477, 19464278, 21706413]; AR [PMID 15949477, 17325745]; ATG5 [PMID 15949477, 31926197]; ATP13A2 [PMID 15949477, 22265822]; B2M [PMID 15949477, 21864514]; BCL2 [PMID 15949477, 23994555]; BECN1 [PMID 15949477, 22869613]; BMI1 [PMID 15949477, 21445297]; BRCA1 [PMID 15949477, 22192953]; CASP3 [PMID 15949477, 16945329]; CAT [PMID 15795063, 15855331, 15949477, 16091123, 16115949, 18818525 and 8 more]; CCL11 [PMID 12797483, 15949477]; CCL5 [PMID 12797483, 15949477]; CD28 [PMID 14607919, 15949477]; CD40LG [PMID 15949477, 22295117, 27634759]; CYP1A1 [PMID 15949477, 17477947, 17669606, 35395335].
ATP5PF has its state changed by CYP2E1 [PMID 10498651, 15949477, 18845238, 22222162]; CYP3A4 [PMID 15949477, 21566342]; CYP3A5 [PMID 15949477, 26302866]; DDAH2 [PMID 15949477, 32135237]; DFFB [PMID 15949477, 31401084]; EGF [PMID 15949477, 35385781]; EGR1 [PMID 12517959, 15949477]; ELANE [PMID 10843967, 11919081, 15949477]; EPO [PMID 12200812, 15949477]; ESR2 [PMID 15949477, 20463317]; FN1 [PMID 15949477, 17395008]; FTH1 [PMID 15949477, 18931039]; GADD45G [PMID 15949477, 23313378]; GCLC [PMID 15949477, 32715377]; GCLM [PMID 15949477, 32715377]; GLRX3 [PMID 15949477]; HBB [PMID 15949477, 29255069]; HBEGF [PMID 15949477, 19193634]; HMOX1 [PMID 12690112, 15949477, 18842672, 19428335, 23266269, 23318726]; HRAS [PMID 15949477, 22307971]; HSPD1 [PMID 15949477, 20351780]; IFNB1 [PMID 15949477, 16826196]; IGF1 [PMID 15949477, 20733350]; IL18 [PMID 15949477, 19561311]; IL1B [PMID 10802230, 11710721, 15949477, 16582018, 19281832, 19428335 and 2 more].
ATP5PF has its state changed by IL4 [PMID 15949477, 27634759]; IL5 [PMID 12797483, 15949477]; IL6 [PMID 12690112, 15949477, 19961840, 20621171, 23318726]; KHK [PMID 15949477, 19158351]; LAT2 [PMID 15949477, 32587277]; LDHA [PMID 15949477, 20133848]; LEP [PMID 11342529, 15949477]; LGALS1 [PMID 15949477, 20695460]; LGALS3 [PMID 15949477, 23994248, 34894372]; MAP2K4 [PMID 15949477, 16707465]; MFN2 [PMID 15949477, 24898700]; MIR497 [PMID 15949477, 21878650]; MT2A [PMID 15949477, 16402917, 19433272]; MYC [PMID 15949477, 17628013, 20620131]; NAMPT [PMID 15949477, 20133848]; NCF1 [PMID 15949477, 21742780]; NCF2 [PMID 15949477, 22532027]; NFE2L1 [PMID 15949477, 33838154]; NFE2L2 [PMID 15949477, 21327864, 21753779, 22192953, 22546375, 23954465 and 2 more]; NGB [PMID 15949477, 23508993]; NOX1 [PMID 15949477, 22307971]; NOX4 [PMID 15949477, 22433871, 27286880]; NR1I3 [PMID 15949477, 32428594]; NRF1 [PMID 15949477, 21401886]; ODC1 [PMID 15949477, 21523861].
ATP5PF has its state changed by PAK1 [PMID 12855698, 15949477]; PDGFA [PMID 15949477]; PDGFB [PMID 11710721, 15949477, 21251946]; PDGFRB [PMID 15949477, 29857117]; PIK3R1 [PMID 15949477, 28836394]; PINK1 [PMID 15949477, 20547144]; PPARG [PMID 15949477, 22108328]; PRDX1 [PMID 15949477, 27517622]; PRDX6 [PMID 15949477, 21166495]; PRKAA1 [PMID 15949477, 16380484, 17916771, 19442239, 21145922]; PRKAA2 [PMID 15949477, 21145922]; PRKN [PMID 15198987, 15949477, 31926197]; PRNP [PMID 15949477, 19697239]; PRODH [PMID 15949477, 16303758]; PTGES3 [PMID 15949477, 30204910]; PTGS2 [PMID 15949477, 18840450]; PTK2 [PMID 15949477, 21652541]; PTMA [PMID 15949477, 19442654]; RAC1 [PMID 10973919, 12719791, 15949477, 16150460, 17950325]; RNF7 [PMID 15949477, 17240529]; S100A7 [PMID 15949477, 18194266]; S100B [PMID 15949477, 16376947, 17103373]; SELENOK [PMID 15949477, 16962588]; SFRP5 [PMID 15949477, 28834606]; SIRT3 [PMID 15949477, 27125970].
ATP5PF has its state changed by SNCA [PMID 15234109, 15949477, 24452053, 27424009]; SOD1 [PMID 15949477, 22129737]; SOD2 [PMID 11929863, 12031898, 12361705, 14514642, 15683720, 15855331 and 15 more]; STC1 [PMID 15949477, 25370841]; STK17A [PMID 15949477, 21489989]; TGFB1 [PMID 11710721, 14732287, 15949477, 16242776, 21251946, 22129737 and 3 more]; THPO [PMID 15949477, 20523355]; TNF [PMID 9176145, 10802230, 10843709, 10973919, 10975995, 11264281 and 18 more]; TNFSF10 [PMID 15949477, 20971099, 23711929]; TP53 [PMID 15059885, 15880691, 15949477, 34822033]; TRAP1 [PMID 15949477, 16927372]; TXN [PMID 15949477, 17654042, 20812253]; TXNRD1 [PMID 15949477, 29416738]; TYR [PMID 15949477, 20685355]; UCP2 [PMID 12858170, 15949477]; UROD [PMID 15949477, 21270338]; USP39 [PMID 15949477, 34822033]; VDAC1 [PMID 15949477, 32546528]; VDAC2 [PMID 15949477, 32546528]; VEGFA [PMID 12855698, 15949477]; XBP1 [PMID 15949477, 21138464]; XDH [PMID 15949477, 19158351].
ATP5PF is affected by 17beta-estradiol [PMID 16009131, 23019147]; 5-fluorouracil [PMID 34151400]; CD437 [PMID 12958071]; CGP 52608 [PMID 28238834]; Rosiglitazone [PMID 18819888]; Selenium [PMID 19244175]; atrazine [PMID 22378314]; beauvericin [PMID 32407736]; bisphenol A [PMID 31601247, 32145629, 37567409]; calcium dichloride [PMID 25824407]; copper(II) sulfate [PMID 19549813]; cyclosporin A [PMID 25562108]; doxorubicin [PMID 26873546, 29803840]; enniatin [PMID 32407736]; fulvestrant [PMID 31601247]; hydralazine [PMID 17183730]; isobutanol [PMID 29432896]; ivermectin [PMID 32959892]; lipopolysaccharide [PMID 31059760]; ochratoxin A [PMID 17316727]; paracetamol [PMID 29067470, 31059760, 33387578]; reactive oxygen species [PMID 15949477]; rotenone [PMID 18191903]; sodium arsenite [PMID 34032870]; sunitinib [PMID 31533062].
ATP5PF is affected by troglitazone [PMID 15949477]; urethane [PMID 28818685]; valproic acid [PMID 17183730, 23179753, 29154799, 29501571]; zidovudine [PMID 16894629].
ATP5PF is in a complex with RORA.